Pathway: L-arginine degradation via AST pathway
Organism: Pseudomonas paraeruginosa (strain DSM 24068 / PA7) (Pseudomonas aeruginosa (strain PA7))

Class: Amino-acid degradation

Sub-pathway: L-glutamate and succinate from L-arginine
Step 2 of 5: N-succinylarginine dihydrolase, gene astB (PSPA7_4616), UniProt A6VA75, EC 3.5.3.23
  N(2)-succinyl-L-arginine + 2 H2O + 2 H(+) = N(2)-succinyl-L-ornithine + 2 NH4(+) + CO2 [RHEA:19533]
  Evidence for the pathway: by sequence model
Step 5 of 5: Succinylglutamate desuccinylase, gene astE (PSPA7_4614), UniProt A6VA73, EC 3.5.1.96
  N-succinyl-L-glutamate + H2O = L-glutamate + succinate [RHEA:15169]
  Cofactors: Zn(2+)
  Function: Transforms N(2)-succinylglutamate into succinate and glutamate.
  Evidence for the pathway: by sequence model
